TBX1 (T-box transcription factor 1)
Homo sapiens, CollecTRI2

Regulator class: DNA-binding transcription factor
Content: signed links from curated resources and from text mining of abstracts (ExTRI2); counts in brackets are statements of an increase or a decrease

Activated targets (61):
- ABCA4 (ATP binding cassette subfamily A member 4): ExTRI2; PMID 24504414
- ACAN (aggrecan): ExTRI2 (3 up, 0 down); PMID 37227215
- AKT1 (AKT serine/threonine kinase 1): ExTRI2; PMID 25499255
- AMELX (amelogenin X-linked): GEREDB; PMID 18572158
- AXIN2 (axin 2): ExTRI2; PMID 22479388
- BMP4 (bone morphogenetic protein 4): ExTRI2 (2 up, 0 down); PMID 20503367, 15084464, 20501333
- CA9 (carbonic anhydrase 9): ExTRI2; PMID 29636883
- CD274 (CD274 molecule): ExTRI2 (2 up, 0 down); PMID 35985510, 27172898
- CDH2 (cadherin 2): ExTRI2; PMID 25683840
- CDX2 (caudal type homeobox 2): ExTRI2; PMID 32911347
- CSPG4 (chondroitin sulfate proteoglycan 4): ExTRI2; PMID 34737458
- CXCL12 (C-X-C motif chemokine ligand 12): ExTRI2; PMID 26755698, 27500073, 30408103
- CXCL8 (C-X-C motif chemokine ligand 8): ExTRI2; PMID 21653678
- CYP19A1 (cytochrome P450 family 19 subfamily A member 1): ExTRI2; PMID 24928526
- CYP26A1 (cytochrome P450 family 26 subfamily A member 1): ExTRI2 (3 up, 0 down); PMID 17047027, 22275070, 19476657
- CYP26C1 (cytochrome P450 family 26 subfamily C member 1): ExTRI2 (2 up, 0 down); PMID 22275070, 19476657
- E2F3 (E2F transcription factor 3): ExTRI2; PMID 36457717
- FGF10 (fibroblast growth factor 10): ExTRI2, GEREDB (4 up, 0 down); PMID 15385444, 24564535, 23093675, 15175244, 17238155, 17000704, 20214979, 12223416
- FGF2 (fibroblast growth factor 2): ExTRI2; PMID 24445144
- FGF8 (fibroblast growth factor 8): ExTRI2, GEREDB (8 up, 1 down); PMID 15736267, 19389367, 14975726, 20807544, 24812002, 22354841, 15469978, 20214979 and 6 more
- FLT4 (fms related receptor tyrosine kinase 4): ExTRI2, SIGNOR, GEREDB (6 up, 2 down); PMID 20439995, 23945394, 29447908, 32951265, 36216515
- FOXA1 (forkhead box A1): ExTRI2; PMID 32911347
- FOXA2 (forkhead box A2): ExTRI2; PMID 15469978
- GCM2 (GCM transcription factor 2): ExTRI2; PMID 31412026
- GSC (goosecoid homeobox): ExTRI2; PMID 22164283
- HES1 (hes family bHLH transcription factor 1): ExTRI2 (3 up, 0 down); PMID 20122914, 31412026
- HESX1 (HESX homeobox 1): ExTRI2; PMID 29250159
- HEY1 (hes related family bHLH transcription factor with YRPW motif 1): ExTRI2; PMID 31412026
- HOPX (HOP homeobox): ExTRI2; PMID 18328475
- IFNG (interferon gamma): ExTRI2; PMID 13679385
- IL10 (interleukin 10): ExTRI2 (2 up, 0 down); PMID 34612069
- ISL1 (ISL LIM homeobox 1): ExTRI2; PMID 18328475, 23642587
- JAG1 (jagged canonical Notch ligand 1): ExTRI2; PMID 31412026
- MIR203A (microRNA 203a): ExTRI2 (2 up, 0 down); PMID 36418889
- MMP12 (matrix metallopeptidase 12): ExTRI2 (2 up, 0 down); PMID 27176766
- MUC1 (mucin 1, cell surface associated): ExTRI2 (3 up, 0 down); PMID 4649432, 27141403
- MYF5 (myogenic factor 5): ExTRI2; PMID 15385444
- MYOD1 (myogenic differentiation 1): ExTRI2; PMID 24797903, 15385444, 25452432
- NANOG (Nanog homeobox): ExTRI2; PMID 21365650, 24324557
- NCAPG2 (non-SMC condensin II complex subunit G2): ExTRI2; PMID 36119840
- NEB (nebulin): ExTRI2; PMID 30121012
- NEUROD1 (neuronal differentiation 1): ExTRI2; PMID 28838968
- NKX2-5 (NK2 homeobox 5): ExTRI2; PMID 33098750, 29088513
- NKX2-6 (NK2 homeobox 6): ExTRI2; PMID 18328475
- OTX1 (orthodenticle homeobox 1): ExTRI2 (2 up, 0 down); PMID 20503367, 15084464
- PAX9 (paired box 9): ExTRI2 (2 up, 0 down); PMID 21177346, 31444215
- PDGFRA (platelet derived growth factor receptor alpha): ExTRI2; PMID 22164283
- POU3F4 (POU class 3 homeobox 4): ExTRI2; PMID 16600992
- PRRX2 (paired related homeobox 2): ExTRI2; PMID 16600992
- RUNX2 (RUNX family transcription factor 2): ExTRI2; PMID 25209980
- SEMA3C (semaphorin 3C): ExTRI2; PMID 18583714
- SMAD2 (SMAD family member 2): ExTRI2 (2 up, 0 down); PMID 36036218
- SMAD3 (SMAD family member 3): ExTRI2 (2 up, 0 down); PMID 36036218
- SNAI1 (snail family transcriptional repressor 1): ExTRI2; PMID 27049720, 29360338
- SNAI2 (snail family transcriptional repressor 2): ExTRI2; PMID 29360338
- SOX5 (SRY-box transcription factor 5): ExTRI2 (2 up, 0 down); PMID 31713604
- SOX9 (SRY-box transcription factor 9): ExTRI2, GEREDB (2 up, 0 down); PMID 20692252
- TGFB1 (transforming growth factor beta 1): ExTRI2; PMID 23783250, 22842189, 24817956
- TLX1 (T cell leukemia homeobox 1): ExTRI2, GEREDB; PMID 15385444
- UCP1 (uncoupling protein 1): ExTRI2; PMID 32240964
- WNT3A (Wnt family member 3A): ExTRI2; PMID 22479388

Repressed targets (30):
- MIXL1 (Mix paired-like homeobox): ExTRI2; PMID 22164283
- CCL2 (C-C motif chemokine ligand 2): ExTRI2 (0 up, 2 down); PMID 25744730
- GBX2 (gastrulation brain homeobox 2): ExTRI2 (1 up, 1 down); PMID 19700621, 25197075, 16109395
- MIR96 (microRNA 96): ExTRI2; PMID 25556186
- TGFB2 (transforming growth factor beta 2): ExTRI2; PMID 35035663
- GABRB3 (gamma-aminobutyric acid type A receptor subunit beta3): ExTRI2; PMID 30121012
- CDKN1A (cyclin dependent kinase inhibitor 1A): ExTRI2, NTNU Curated (1 up, 11 down); PMID 20816801, 23788039, 29774202, 28920943, 38203204
- CCL4 (C-C motif chemokine ligand 4): ExTRI2 (0 up, 2 down); PMID 25744730
- NEUROG1 (neurogenin 1): ExTRI2; PMID 21831920
- ID1 (inhibitor of DNA binding 1): ExTRI2; PMID 28920943
- GAPDH (glyceraldehyde-3-phosphate dehydrogenase): ExTRI2; PMID 9710594
- MSC (musculin): ExTRI2; PMID 15385444
- TCF21 (transcription factor 21): ExTRI2; PMID 15385444
- BMI1 (BMI1 proto-oncogene, polycomb ring finger): ExTRI2; PMID 36418889
- KDR (kinase insert domain receptor): ExTRI2 (0 up, 3 down); PMID 26382615
- CDKN2A (cyclin dependent kinase inhibitor 2A): ExTRI2; PMID 28920943
- SIRT1 (sirtuin 1): ExTRI2; PMID 27621036
- TYRP1 (tyrosinase related protein 1): ExTRI2 (0 up, 2 down); PMID 9710594
- YWHAE (tyrosine 3-monooxygenase/tryptophan 5-monooxygenase activation protein epsilon): ExTRI2; PMID 22982415
- ZEB2 (zinc finger E-box binding homeobox 2): ExTRI2; PMID 36418889
- CXCL10 (C-X-C motif chemokine ligand 10): ExTRI2; PMID 25744730
- CDH1 (cadherin 1): ExTRI2 (0 up, 5 down); PMID 20071775, 25433496, 29360338, 25683840
- FOXN1 (forkhead box N1): ExTRI2 (1 up, 1 down); PMID 25053428, 31412026
- EREG (epiregulin): ExTRI2 (1 up, 1 down); PMID 27702820
- MYH3 (myosin heavy chain 3): ExTRI2; PMID 30121012
- CTNNB1 (catenin beta 1): ExTRI2; PMID 28346476
- LEF1 (lymphoid enhancer binding factor 1): ExTRI2 (0 up, 2 down); PMID 20816801
- MEF2C (myocyte enhancer factor 2C): ExTRI2 (2 up, 7 down); PMID 30166330, 22367967, 33098750, 36036218
- PITX2 (paired like homeodomain 2): ExTRI2, GEREDB (2 up, 6 down); PMID 20816801, 16556915, 25556186, 38187542
- C1QBP (complement C1q binding protein): ExTRI2; PMID 22982415

Targets with no sign in the literature, given a positive sign by the database's default rules (38):
- AMACR (alpha-methylacyl-CoA racemase): ExTRI2; PMID 27049720
- AR (androgen receptor): ExTRI2; PMID 27049720
- BMP1 (bone morphogenetic protein 1): ExTRI2; PMID 22842189
- BMPER (BMP binding endothelial regulator): ExTRI2; PMID 24797903
- CXCR4 (C-X-C motif chemokine receptor 4): ExTRI2; PMID 26755698, 27500073
- DLL4 (delta like canonical Notch ligand 4): ExTRI2; PMID 23945394
- DLX2 (distal-less homeobox 2): ExTRI2; PMID 38187542
- DVL2 (dishevelled segment polarity protein 2): ExTRI2; PMID 31963474
- ESRRB (estrogen related receptor beta): ExTRI2; PMID 31550482
- EZR (ezrin): ExTRI2; PMID 22228328
- FGF19 (fibroblast growth factor 19): ExTRI2; PMID 15789410
- FN1 (fibronectin 1): ExTRI2; PMID 27049720
- GATA4 (GATA binding protein 4): ExTRI2; PMID 22367967
- GRHL3 (grainyhead like transcription factor 3): ExTRI2; PMID 38187542
- ID3 (inhibitor of DNA binding 3): ExTRI2; PMID 38187542
- JAK2 (Janus kinase 2): ExTRI2; PMID 31982878
- KLK3 (kallikrein related peptidase 3): ExTRI2; PMID 25168891
- MMP9 (matrix metallopeptidase 9): ExTRI2; PMID 22228328
- NFIX (nuclear factor I X): ExTRI2; PMID 38187542
- NKX2-3 (NK2 homeobox 3): ExTRI2; PMID 38187542
- OTOG (otogelin): ExTRI2; PMID 24797903
- PHLPP2 (PH domain and leucine rich repeat protein phosphatase 2): ExTRI2; PMID 30543152
- PITX1 (paired like homeodomain 1): ExTRI2; PMID 38187542
- RNF41 (ring finger protein 41): ExTRI2; PMID 30543152
- RUNX1 (RUNX family transcription factor 1): ExTRI2; PMID 38187542
- SCX (scleraxis bHLH transcription factor): ExTRI2; PMID 19198652
- SLC25A5 (solute carrier family 25 member 5): ExTRI2; PMID 37852970
- SMAD7 (SMAD family member 7): ExTRI2; PMID 23011393
- SOX2 (SRY-box transcription factor 2): ExTRI2; PMID 38187542
- STAT1 (signal transducer and activator of transcription 1): ExTRI2; PMID 31982878
- TBX2 (T-box transcription factor 2): ExTRI2; PMID 22116936
- TBX20 (T-box transcription factor 20): ExTRI2; PMID 33585493
- TBX3 (T-box transcription factor 3): ExTRI2; PMID 22116936
- TP53 (tumor protein p53): ExTRI2; PMID 29088513
- TP63 (tumor protein p63): ExTRI2; PMID 38187542
- WNT5A (Wnt family member 5A): ExTRI2; PMID 22438823, 25410658
- YAP1 (Yes1 associated transcriptional regulator): ExTRI2; PMID 29020634
- ZNF536 (zinc finger protein 536): ExTRI2; PMID 38187542
